Organism: Homo sapiens
EC: 3.4.19.-
Specific function: Metalloprotease that specifically cleaves 'Lys-63'-linked polyubiquitin chains (PubMed:19214193, PubMed:20656690, PubMed:24075985, PubMed:26344097). Does not have activity toward 'Lys-48'-linked polyubiquitin chains. Component of the BRCA1-A complex, a complex that specifically recognizes 'Lys-63'-linked ubiquitinated histones H2A and H2AX at DNA lesions sites, leading to target the BRCA1-BARD1 heterodimer to sites of DNA damage at double-strand breaks (DSBs). In the BRCA1-A complex, it specifically removes 'Lys-63'-linked ubiquitin on histones H2A and H2AX, antagonizing the RNF8-dependent ubiquitination at double-strand breaks (DSBs) (PubMed:20656690). Catalytic subunit of the BRISC complex, a multiprotein complex that specifically cleaves 'Lys-63'-linked ubiquitin in various substrates (PubMed:20656690, PubMed:24075985, PubMed:26344097, PubMed:26195665). Mediates the specific 'Lys-63'-specific deubiquitination associated with the COP9 signalosome complex (CSN), via the interaction of the BRISC complex with the CSN complex (PubMed:19214193). The BRISC complex is required for normal mitotic spindle assembly and microtubule attachment to kinetochores via its role in deubiquitinating NUMA1 (PubMed:26195665). Plays a role in interferon signaling via its role in the deubiquitination of the interferon receptor IFNAR1; deubiquitination increases IFNAR1 activity by enhancing its stability and cell surface expression (PubMed:24075985, PubMed:26344097). Down-regulates the response to bacterial lipopolysaccharide (LPS) via its role in IFNAR1 deubiquitination (PubMed:24075985).
Domains: Mov34 (PF01398), BRCC36_C (PF18110)

Associated metabolites:
Lipopolysaccharide

Pathways:
Homologous recombination (map03440); NOD-like receptor signaling pathway (map04621)

Gene Ontology:
Biological process: positive regulation of DNA repair; double-strand break repair via nonhomologous end joining; double-strand break repair; response to ionizing radiation; protein deubiquitination; cell division; cell cycle; response to X-ray; protein K63-linked deubiquitination; signal transduction involved in G2 DNA damage checkpoint; histone H2A K63-linked deubiquitination
Cellular component: BRCA1-A complex; ubiquitin ligase complex; nuclear ubiquitin ligase complex; BRISC complex; cytosol; nucleus; nucleoplasm; spindle pole; cytoplasm
Molecular function: metallopeptidase activity; metal ion binding; isopeptidase activity; thiol-dependent deubiquitinase; polyubiquitin binding; enzyme regulator activity

References:
PMID 14702039, PMID 15489334, PMID 15772651, PMID 14636569, PMID 18077395, PMID 19202061, PMID 23186163, PMID 21269460, PMID 24075985, PMID 26344097, PMID 1303175, PMID 8247530, PMID 16707425, PMID 19261749, PMID 19261746, PMID 19261748, PMID 20656690, PMID 25283148, PMID 26195665

Protein: Lys-63-specific deubiquitinase BRCC36 (gene BRCC3, UniProt P46736, HMDBP13773); also called BRCA1-A complex subunit BRCC36, BRCA1/BRCA2-containing complex subunit 3, BRCA1/BRCA2-containing complex subunit 36, BRISC complex subunit BRCC36